Caption: Schematic illustration of cholinergic regulation in the striatum. ChIs exert influences on striatal function by regulating multiple targets (arrows). Activation of ChIs can reduce glutamatergic transmission to MSNs of both pathways via M2 and M4 mAChRs, trigger dopamine release from their terminals through nAChRs and generate feedback inhibition via M4 receptors. Although MSNs of both the direct and indirect pathways express M1 receptors, which increase the excitability of a neuron when activated, the direct pathway is inhibited by acetylcholine because of the high expression level of M4 receptors
Paper: Targeting the cholinergic system in Parkinson’s disease. Changliang Liu. Acta Pharmacol Sin. 2020 Apr;41(4):453-463. PMC7468250, F2
Pathway figure: Cholinergic regulation in the striatum
